methanethiosulfonate
Vespula maculifrons, Comparative Toxicogenomics Database, MeSH C074502

Methanethiosulfonate results in decreased activity of protein:
- ACHE (PMID 20109441)
